YcxD regulon
Bacillus subtilis subsp. subtilis str. 168, RegPrecise 3

Biological process: Multidrug efflux
Regulator family: GntR/MocR
Regulator locus tag: BSU03560
Regulog: YcxD - Bacillales
Regulator type: Transcription factor
Size: 1 genes in 1 operons
Method: comparative genomics reconstruction; positions are relative to the first gene's start codon

Regulated operons:
Operon ycxC
  Site: TTTTGTACC-(0)-GGTACAGTT-(12)-CATTGTACC at -109 (score 13.2)
  ycxC (BSU03550): DMT superfamily drug/metabolite transporter
